EC 2.4.1.28: glucosyl-DNA beta-glucosyltransferase (BRENDA)
Reaction: transfers a beta-D-glucosyl residue from UDP-glucose to a glucosylhydroxymethylcytosine residue in DNA
Synonyms: T6-beta-glucosyl transferase, T6-glucosyl-HMC-beta-glucosyl transferase, uridine diphosphoglucose-glucosyldeoxyribonuclease beta-glucosyltransferase

Protein in Enterobacteria phage T6: Escherichia coli infected with [Kornberg 1961]
Natural substrates and products in Enterobacteria phage T6: UDP-glucose + glucosylhydroxymethylcytosine residue in DNA -> UDP + beta-D-glucosyl-beta-D-glucosyl-hydroxymethylcytosine containing DNA [Kornberg 1961]
Substrates and products in Enterobacteria phage T6: UDP-glucose + glucosyl-5-hydroxymethylcytosine residue in DNA -> UDP + beta-D-glucosyl-beta-D-glucosyl-5-hydroxymethylcytosine containing DNA (no transfer of glucose to synthetic 5-hydroxymethylcytosine-DNA or to T6 DNA, enzyme glucosylates glucosylhydroxymethylcytosine residues of either alpha or beta configuration) [Kornberg 1961]
Metals and ions in Enterobacteria phage T6: Mg2+ (required for activity) [Kornberg 1961]
Activators (+) in Enterobacteria phage T6: sulfhydryl reagents (required) [Kornberg 1961]
Specific activity in Enterobacteria phage T6: 0.0017 µmol/min/mg (crude extract) [Kornberg 1961]; 0.0067 µmol/min/mg (purified enzyme) [Kornberg 1961]
pH optimum in Enterobacteria phage T6: 7.5 (assay at) [Kornberg 1961]
Temperature optimum in Enterobacteria phage T6: 30 °C (assay at) [Kornberg 1961]
Purification in Enterobacteria phage T6: partial, using streptomycin sulfate treatment and fractionation on DEAE-cellulose [Kornberg 1961]

References:
[Kornberg 1961] Kornberg, S.R.; Zimmerman, S.B.; Kornberg, A. Glucosylation of deoxyribonucleic acid by enzymes from bacteriophage-infected Escherichia coli (1961), J. Biol. Chem., 236, 1487-1493.